Reaction: D-fructose-6-phosphate D-erythrose-4-phosphate-lyase (adding phosphate; acetyl-phosphate-forming)
KEGG reaction R00761

Equation
D-Fructose 6-phosphate + Orthophosphate <=> Acetyl phosphate + D-Erythrose 4-phosphate + H2O

Compounds
- H2O (C00001, H2O)
- Orthophosphate (C00009, H3PO4)
- D-Fructose 6-phosphate (C00085, C6H13O9P)
- Acetyl phosphate (C00227, C2H5O5P)
- D-Erythrose 4-phosphate (C00279, C4H9O7P)

Substrate-product pairs
- D-Fructose 6-phosphate / D-Erythrose 4-phosphate (RC00226)

Pathways
- Microbial metabolism in diverse environments (map01120)

Enzymes
- fructose-6-phosphate phosphoketolase (EC 4.1.2.22)

Orthologs
- xylulose-5-phosphate/fructose-6-phosphate phosphoketolase (xfp, xpk, K01621)

Cross-references
- RHEA: 12199
